LRRC1: innate immunity interactions
Curated in InnateDB. Organism: Homo sapiens.

DLG1 physically interacts with LRRC1 (physical interaction). gst pull down, PMID 11440998; two hybrid, PMID 11440998
DLG4 physically interacts with LRRC1 (physical interaction). gst pull down, PMID 11440998; two hybrid, PMID 11440998
ERBB2IP physically interacts with LRRC1 (physical interaction). gst pull down, PMID 11440998; coimmunoprecipitation, epithelial cell, colorectal adenocarcinoma cell line, PMID 11440998; pull down, PMID 11440998
ERBB4 physically interacts with LRRC1 (physical interaction). two hybrid, PMID 11440998